CRY2: pathway-derived functional interactions
Reactome functional interaction network. Organism: Homo sapiens.

CRY2 acts on [catalysis, shared input] RPS27A, UBA52, UBB, UBC, UBE2D1.
CRY2 is acted on by [activation, catalysis, inhibition, same complex, shared input] CLOCK.
CRY2 is acted on by [activation] CSNK2A1, CSNK2A2, CSNK2B.
CRY2 is acted on by [catalysis] ADRM1, PSMA1, PSMA2, PSMA3, PSMA4, PSMA5, PSMA6, PSMA7, PSMB1, PSMB2, PSMB3, PSMB4, PSMB5, PSMB6, PSMB7, PSMC1, PSMC2, PSMC3, PSMC4, PSMC5, PSMC6, PSMD1, PSMD11, PSMD12, PSMD13, PSMD14, PSMD2, PSMD3, PSMD6, PSMD7, PSMD8, SEM1.
CRY2 is functionally linked, without direction, to [same complex, same reaction, shared input] BMAL1, PER1, TIMELESS.
CRY2 is functionally linked, without direction, to [same complex, shared input] CREBBP, CRY1, CSNK1D, CSNK1E, CUL1, FBXL21P, FBXL3, KMT2A, NPAS2, PER2, PER3, RBX1, SKP1.
CRY2 is functionally linked, without direction, to [same reaction] DELEC1, NR1D1.
CRY2 is inhibited by (-) [inhibition] PPP1CA, PPP1CB, PPP1CC.